Regulon: NrdR regulon
Species: Corynebacterium efficiens YS-314
Database: RegPrecise 3
Biological process: Deoxyribonucleotide biosynthesis
Effector: Deoxyribonucleotides
Regulator family: NrdR
Regulator locus tag: CE1820
Regulog: NrdR - Corynebacteriaceae
Regulator type: Transcription factor
Regulation mode: repressor
Size: 5 genes in 2 operons
Method: comparative genomics reconstruction; positions are relative to the first gene's start codon

Regulated operons:
- nrdH-nrdI-nrdE. Sites: GCGCAACATGTGGGGG at -262 (score 4.2); CTACTATATGTAGTGC at -209 (score 4.8); CCACAAAGTATAGTGT at -177 (score 4). Genes: nrdH (CE2425): Glutaredoxin-like protein NrdH, required for reduction of Ribonucleotide reductase class Ib; nrdI (CE2424): Ribonucleotide reduction protein NrdI; nrdE (CE2423): Ribonucleotide reductase of class Ib (aerobic), alpha subunit (EC 1.17.4.1).
- CE2363-CE2362. Site: TCACTAGATGTAGTGG at -126 (score 5.1). Genes: CE2363: Ribonucleotide reductase of class III (anaerobic), large subunit (EC 1.17.4.2); CE2362: Ribonucleotide reductase of class III (anaerobic), activating protein (EC 1.97.1.4).
